Pathway figure: B.coccineus ethanol leaf extract induces cell cycle arrest and apoptosis via the p53 dependent pathway
Paper: Anti-proliferative activities of Byrsocarpus coccineus Schum. and Thonn. (Connaraceae) using ovarian cancer cell lines. Caroline E. Ukwade, et al. J Ovarian Res. 2020;13:83. PMC7374866, F7
Text mining of the figure suggests these Homo sapiens genes: BAX, BID, BAD, CDK4

Caption: B.coccineus ethanol leaf extract induces cell cycle arrest and apoptosis via the p53 dependent pathway. As illustrated in model, p53 acts as transcription factor to regulate both apoptosis and cell cycle signalling cascade. The cell cycle progression is controlled by four phases: G1 or gap 1 phase , S or synthesis phase, G2 or gap2 phase and M or mitosis phase. Altogether, treating ovarian cancer cells with B.coccineus ethanol leaf extract could inhibit the cell proliferation, and increase an overall survival of patients
